mt-Atp8 (MGI:MGI:99926)
Organism: Mus musculus
Type: Gene Ontology causal activity model

Other statements:
- mt-Atp8 (located in mitochondrion) [PMID 18614015]